Organism: Thiobacillus denitrificans (strain ATCC 25259 / T1)

Sub-pathway: D-alanine from L-alanine
Step 1 of 1: Alanine racemase, gene alr (Tbd_2100), UniProt Q3SH36, EC 5.1.1.1
  L-alanine = D-alanine [RHEA:20249]
  Cofactors: pyridoxal 5'-phosphate
  Evidence for the pathway: by sequence model

Pathway: D-alanine biosynthesis (amino-acid biosynthesis) in Thiobacillus denitrificans (strain ATCC 25259 / T1).
